TRNA-queuosine biosynthesis in Anaeromyxobacter sp. (strain Fw109-5)

Class: tRNA modification

Member: S-adenosylmethionine:tRNA ribosyltransferase-isomerase, gene queA (Anae109_1319), UniProt A7H9Y1, EC 2.4.99.17
  7-aminomethyl-7-carbaguanosine(34) in tRNA + S-adenosyl-L-methionine = epoxyqueuosine(34) in tRNA + adenine + L-methionine + 2 H(+) [RHEA:32155]
  Location: Cytoplasm
  Evidence for the pathway: by sequence model
Member: NADPH-dependent 7-cyano-7-deazaguanine reductase, gene queF (Anae109_0331), UniProt A7H750, EC 1.7.1.13
  7-aminomethyl-7-carbaguanine + 2 NADP(+) = 7-cyano-7-carbaguanine + 2 NADPH + 3 H(+) [RHEA:13409]
  Location: Cytoplasm
  Evidence for the pathway: by sequence model
